Aatf (apoptosis antagonizing transcription factor)
Mus musculus, TRRUST v2

Content: regulatory links found by sentence-based text mining and checked by hand

Activated targets (2):
- Tpt1 (tumor protein, translationally-controlled 1): PMID 17157788
- Trp53 (transformation related protein 53): PMID 17157788, 20708154

Targets, direction not stated (4):
- Bax (BCL2-associated X protein): PMID 22983126
- Bak1 (BCL2-antagonist/killer 1): PMID 22983126
- Cdkn1a (cyclin dependent kinase inhibitor 1A): PMID 21317046
- Bbc3 (BCL2 binding component 3): PMID 22983126
